A drug

## Properties
Formula: C16H18N4O2
Exact mass: 298.1430
Mol weight: 298.34

## Efficacy
Antidepressant, Monoamine oxidase (MAO) inhibitor

## Targets
MAO

## Pathways of the targets
Glycine, serine and threonine metabolism (hsa00260)
Arginine and proline metabolism (hsa00330)
Histidine metabolism (hsa00340)
Tyrosine metabolism (hsa00350)
Phenylalanine metabolism (hsa00360)
Tryptophan metabolism (hsa00380)
Drug metabolism - cytochrome P450 (hsa00982)
Serotonergic synapse (hsa04726)
Dopaminergic synapse (hsa04728)

## Interactions
Drug interaction

## Class
Neuropsychiatric agent
DG01568  MAO inhibitor
DG01519  Non-selective monoamine oxidase inhibitor

This drug is Nialamide (INN).
KEGG drug D07337
Also called: Niamid (TN)

## Classification
Anatomical Therapeutic Chemical (ATC) classification > N NERVOUS SYSTEM > N06 PSYCHOANALEPTICS > N06A ANTIDEPRESSANTS > N06AF Monoamine oxidase inhibitors, non-selective > N06AF02 Nialamide
Drug groups > Neuropsychiatric agent > DG01568  MAO inhibitor > DG01519  Non-selective monoamine oxidase inhibitor
Target-based classification of drugs > Enzymes > Oxidoreductases (EC1) > Amine oxidases > MAO

## Comment
ATC code: N06AF02

## Cross-references
CAS: 51-12-7
PubChem: 51091674
LigandBox: D07337
NIKKAJI: J2.302G
